Relations of Homo sapiens FMNL1 in Comparative Toxicogenomics Database, through Pathway Commons
Pathway Commons computed the links between genes from records about chemicals. Many just mean that two genes share a chemical or a treatment in the cited papers.

FMNL1 is affected by FR900359 [PMID 37730182]; N(alpha)-methyl-L-tryptophan [PMID 31054353]; N-methyl-4-phenylpyridinium [PMID 24810058]; aflatoxin B1 [PMID 30157460]; all-trans-retinoic acid [PMID 33167477]; benzene [PMID 19162166]; benzo[a]pyrene [PMID 27901495]; butanal [PMID 26079696]; calcitriol [PMID 26485663]; cisplatin [PMID 27392435]; nickel atom [PMID 24768652, 25583101]; ozone [PMID 35430440]; paracetamol [PMID 29067470, 33387578]; raloxifene hydrochloride [PMID 14699072]; sodium arsenite [PMID 33939924]; tamoxifen [PMID 14699072]; venlafaxine hydrochloride [PMID 16341940].
FMNL1 is in a complex with CAPRIN1.